OptFlux repository model iCce806: Nicotinate and Nicotinamide Metabolism
Organism: an organism that the file does not name
13 reactions and 12 genes.

- L Aspartate + Fumarate -> H+ + Iminoaspartate + Succinate in the cytosol. L aspartate oxidase, encoded by cce_2927.
- Dihydroxyacetone phosphate + Iminoaspartate -> 2 H2O + Phosphate + Quinolinate in the cytosol. quinolinate_synthase, encoded by cce_3716.
- 2 H+ + 5 Phospho alpha D ribose 1 diphosphate + Quinolinate -> CO2 + Nicotinate D ribonucleotide + Diphosphate in the cytosol. nicotinate nucleotide diphosphorylase carboxylating (EC 2.4.2.19), encoded by cce_2600.
- Nicotinate D ribonucleotide + Diphosphate <-> H+ + Nicotinate + 5 Phospho alpha D ribose 1 diphosphate in the cytosol. nicotinate_phosphoribosyltransferase (EC 2.4.2.11), encoded by cce_2759.
- ATP + H+ + Nicotinate D ribonucleotide <-> Deamino NAD+ + Diphosphate in the cytosol. nicotinate nucleotide adenylyltransferase (EC 2.7.7.18), encoded by cce_2758.
- ATP + Deamino NAD+ + Ammonium -> AMP + H+ + NAD+ + Diphosphate in the cytosol. NAD synthase nh4 (EC 6.3.1.5), encoded by cce_2756.
- L Aspartate + O2 -> Hydrogen peroxide + H+ + Iminoaspartate in the cytosol. L aspartate oxidase, encoded by cce_2927.
- ATP + NAD+ -> ADP + H+ + NADP+ in the cytosol. NAD_kinase (EC 2.7.1.23), encoded by (cce_0805) or (cce_4075).
- H2O + NMN <-> Phosphate + N Ribosylnicotinamide in the cytosol. Nicotinamide ribonucleotide phosphohydrolase (EC 3.1.3.5), encoded by cce_4621.
- H2O + N Ribosylnicotinamide -> H+ + Nicotinamide + D Ribose in the cytosol. N ribosylnicotinamide ribohydrolase (EC 3.2.2.1), encoded by cce_3186.
- ATP + H+ + NMN <-> NAD+ + Diphosphate in the cytosol. nicotinamide nucleotide adenylyltransferase (EC 2.7.7.1), encoded by cce_2758.
- 2 H [extracellular] + Nicotinamide adenine dinucleotide reduced [cytosol] + NADP+ [cytosol] -> 2 H+ [cytosol] + NAD+ [cytosol] + Nicotinamide adenine dinucleotide phosphate reduced [cytosol]. NADP_transhydrogenase (EC 1.6.1.1), encoded by cce_0843 and cce_0841.
- NAD+ + Nicotinamide adenine dinucleotide phosphate reduced -> Nicotinamide adenine dinucleotide reduced + NADP+ in the cytosol. NAD_transhydrogenase, encoded by cce_0843 and cce_0841.

Genes: cce_2927, cce_0805, cce_4075, cce_2756, cce_2759, cce_4621, cce_2758, cce_2600, cce_3186, cce_3716, cce_0843, cce_0841